One subsystem of OptFlux repository model GSMN-TB, a genome-scale metabolic model of Mycobacterium tuberculosis H37Rv: 1 reaction.
The model file names no subsystems; reactions are grouped by the subsystem or pathway that their identifiers have in BiGG, VMH, KEGG or MetaCyc, so a group may be only a fragment of its pathway.

reaction | equation | compartment | EC | gene rule | PMID
MNXR87026 | 0.22 HEXADECANOYL-COA + 0.11 9-HEXADECENOYL-COA + 0.11 OCTADECANOYL-COA + 0.11 9-OCTADECENOYL-COA + 0.11 EICOSANOYL-COA + 0.11 TETRACOSANOYL-COA + 0.11 HEXACOSANOYL-COA + 0.11 NONADECANOYL-COA + 0.11 PENTADECANOYL-COA + 1.16 DAG => 1.1 PI + TAGbio + 1.1 COA | cytosol | - | unknown gene | -

Subsystem: Fatty acid biosynthesis